MNXR137640: chromate transp or t in/out via proton symp or t

Reaction: PMF [side 1] + chromic acid [side 1] = PMF [side 2] + chromic acid [side 2]
Mass and charge balanced. Transport between compartments.

The same reaction in each source database:
- ModelSEED rxn13686 (chromate transp or t in/out via proton symp or t; CRO4t6; chromate transport in/out via proton symport): H+ [outside] + chromate [outside] = H+ [inside] + chromate [inside]
